PLA2G4D (Homo sapiens): relations recorded in HumanCyc
The pairs below are inferred automatically from reactions and complexes. Any citations are for those, not for the pair itself.

PLA2G4D catalyses a step that follows the step catalysed by CEPT1 [PMID 1904318, 2925608, 2925633, 8083230, 9417066, 9705332 and 18 more]; CHPT1; LPCAT1 [PMID 1904318, 2925608, 8083230, 9212163, 9417066, 9461603 and 28 more]; LPCAT2 [PMID 1904318, 2925608, 8083230, 9417066, 9705332, 10085124 and 18 more]; LPCAT3 [PMID 1904318, 2925608, 2925633, 8083230, 9417066, 9705332 and 23 more]; LPCAT4 [PMID 1904318, 2925608, 2925633, 8083230, 9212163, 9417066 and 33 more].
PLA2G4D catalyses a step that precedes the step catalysed by CLC; LGALS13; LPCAT1 [PMID 1904318, 2925608, 8083230, 9212163, 9417066, 9461603 and 28 more]; LPCAT2 [PMID 1904318, 2925608, 8083230, 9417066, 9705332, 10085124 and 18 more]; LPCAT3 [PMID 1904318, 2925608, 2925633, 8083230, 9417066, 9705332 and 23 more]; LPCAT4 [PMID 1904318, 2925608, 2925633, 8083230, 9212163, 9417066 and 33 more]; LYPLA1; LYPLA2; PLA2G15; PNPLA6.